MNXR105192: Vanillateproton symport transport

Reaction: PMF [side 1] + vanillate [side 1] = PMF [side 2] + vanillate [side 2]
Mass and charge balanced. Transport between compartments.

The same reaction in each source database:
- BiGG VANKpp (Vanillateproton symport transport): H+ [cytosol] + Vanillate [cytosol] = H+ [periplasm] + Vanillate [periplasm]
- ModelSEED rxn12816 (Vanillate/proton symport transport; VANKpp): H+ [outside] + Vanillate [outside] = H+ [inside] + Vanillate [inside]
